Type: protein family
Organism: Homo sapiens

Curated causal relations that act on it:
1. HIF1A (Hypoxia-inducible factor 1-alpha) increases the expression of [this protein family] by transcriptional regulation (indirect).
  Evidence (PMID 8089148; Homo sapiens, HeLa cell, HEP-3B cell; inferred from family member): Hypoxia-inducible factor 1 (HIF-1) activates erythropoietin gene transcription in Hep3B cells subjected to hypoxia. HIF-1 activity is also induced by hypoxia in non-erythropoietin-producing cells, suggesting a more general regulatory role. We now report that RNAs encoding the glycolytic enzymes aldolase A (ALDA), phosphoglycerate kinase 1 (PGK1), and pyruvate kinase M were induced by exposure of Hep3B or HeLa cells to inducers of HIF-1 (1% O2, cobalt chloride, or desferrioxamine). Sequences from the ALDA, PFKL, and PGK1 genes containing HIF-1 binding sites mediated hypoxia-inducible transcription in transient expression assays.

Regulated entity: PKG
Identifier: SIGNOR-PF77
Members: PGK1, PGK2